EPHX2 (Bifunctional epoxide hydrolase 2, P34913), Homo sapiens

Lipid metabolism enzyme curated in SwissLipids (SLP:000001105). Curated reactions: 14.

- 12-phosphonooxy-(9Z)-octadecenoate + H2O => phosphate + 12-hydroxy-(9Z)-octadecenoate [RHEA:45273]
- 12-phosphonooxy-(9E)-octadecenoate + H2O => phosphate + 12-hydroxy-(9E)-octadecenoate [RHEA:45277]
- 12-phosphonooxyoctadecanoate + H2O => phosphate + 12-hydroxyoctadecanoate [RHEA:45281]
- 8,9-epoxy-(5Z,11Z,14Z)-eicosatrienoate + H2O => 8,9-dihydroxy-(5Z,11Z,14Z)-eicosatrienoate [RHEA:44049]
- 11,12-epoxy-(5Z,8Z,14Z)-eicosatrienoate + H2O => 11,12-dihydroxy-(5Z,8Z,14Z)-eicosatrienoate [RHEA:44045]
- H2O + 14,15-epoxy-(5Z,8Z,11Z)-eicosatrienoate => 14,15-dihydroxy-(5Z,8Z,11Z)-eicosatrienoate [RHEA:44041]
- 9,10-epoxy-(12Z)-octadecenoate + H2O => 9,10-dihydroxy-(12Z)-octadecenoate [RHEA:44033]
- 1 H2O + 1 8-hydroxy-(11S,12S)-epoxy-(5Z,9E,14Z)-eicosatrienoate => 1 Trioxilin A3 [RHEA:50897]
- 1 H2O + 1 (11S,12S)-hepoxilin B3 (8S) => 1 Trioxilin B3 [RHEA:50901]
- 1 H2O + 1 1-tetradecanoyl-sn-glycero-3-phosphate => 1 phosphate + 1 1-tetradecanoyl-sn-glycerol [RHEA:53593]
- 1 1-octadecanoyl-sn-glycero-3-phosphate + 1 H2O => 1 1-octadecanoyl-sn-glycerol + 1 phosphate [RHEA:53597]
- 1-(9Z-octadecenoyl)-sn-glycero-3-phosphate + H2O => phosphate + 1-(9Z-octadecenoyl)-sn-glycerol [RHEA:39836]
- 1 H2O + 1 1-(5Z,8Z,11Z,14Z-eicosatetraenoyl)-sn-glycero-3-phosphate => 1 1-(5Z,8Z,11Z,14Z-eicosatetraenoyl)-sn-glycerol + 1 phosphate [RHEA:53601]
- 1 1-hexadecanoyl-sn-glycero-3-phosphate + 1 H2O => 1 phosphate + 1 1-hexadecanoyl-sn-glycerol [RHEA:53605]